a phenylalanyl-[L-phenylalanyl-carrier protein] (cpd48879) in ModelSEED biochemistry

formula C23H36N4O9PR2S, charge 1; SMILES *[NH2+][C@@H](COP(=O)([O-])OCC(C)(C)[C@@H](O)C(=O)NCCC(=O)NCCSC(=O)[C@@H]([NH3+])Cc1ccccc1)C(*)=O

MetaCyc Phe-Phenylalanine-Carrier-Proteins

Formed in:
- ATP + L-Phenylalanine + a holo-[L-phenylalanyl-carrier protein] <=> PPi + AMP + a phenylalanyl-[L-phenylalanyl-carrier protein] (rxn58304)
Consumed in:
- 7-carboxymellein + a phenylalanyl-[L-phenylalanyl-carrier protein] <=> H+ + ochratoxin B + a holo-[L-phenylalanyl-carrier protein] (rxn59536)